Category: Transforming growth factor beta (TGF-beta) receptor
Organism: Homo sapiens
Source: NetPath pathway

Members (220):
ABL1, ACVRL1, AKT1, ANAPC1, ANAPC10, ANAPC2, ANAPC4, ANAPC5, ANAPC7, AP2B1, AR, ARRB2, ATF2, ATF3, AXIN1, AXIN2, BCAR1, BRCA1, BTRC, CAMK2A, CAMK2B, CAMK2D, CAMK2G, CAV1, CCNB2, CCND1, CCNE1, CD44, CDC16, CDC23, CDC25A, CDC25C, CDC27, CDK1, CDK2, CDK4, CDK6, CDKN1A, CHUK, CITED1, COPS5, CREBBP, CRK, CSNK1G2, CTCF, CTNNA1, CTNNA2, CTNNB1, CUL1, DAB2
DAXX, DCP1A, DDX5, DVL1, DYNC1I1, DYNLRB1, DYNLRB2, E2F4, E2F5, EID2, EIF3I, EIF4EBP1, ENG, EP300, ESR1, ETS1, EWSR1, FKBP1A, FNTA, FOS, FOSB, FOXG1, FOXH1, FOXO4, FZR1, GIPC1, GRB2, GSK3B, HDAC1, HGS, HNF4A, HOXA9, HSPA8, IKBKB, ING2, IRF2BP1, ITCH, ITGB1, ITGB3, JUN, JUNB, JUND, KAT2B, KLF10, KPNB1, LEF1, MAP2K1, MAP2K2, MAP2K3, MAP2K6
MAP3K7, MAP4K1, MAPK1, MAPK14, MAPK3, MAPK8, MED15, MEF2A, MEF2C, MTOR, MYC, NCOA1, NEDD4L, NFKB1, NFKBIA, NFYA, NFYB, NFYC, NME1, NUP153, NUP214, OLIG1, PARD3, PARD6A, PDK1, PDPK1, PIAS1, PIAS2, PIK3CA, PIK3R1, PIK3R2, PJA1, PML, PPM1A, PPP1CC, PPP1R15A, PPP2CA, PPP2R1A, PPP2R1B, PPP2R2A, PRKAR1B, PRKAR2A, PTK2, PXN, RAF1, RB1, RBL1, RBL2, RBX1, RHOA
RNF111, ROCK1, RPS6KA5, RPS6KB1, RPS6KB2, RUNX1, RUNX2, RUNX3, SAMD3, SDC2, SHC1, SIK1, SKI, SKIL, SKP1, SMAD2, SMAD3, SMAD4, SMAD6, SMAD7, SMURF1, SMURF2, SNIP1, SNW1, SNX1, SNX2, SNX4, SNX6, SOS1, SOX9, SP1, SPARC, SPTBN1, SRC, STAMBPL1, STK11, STK11IP, STRAP, SUMO1, TCF4, TFDP1, TFDP2, TGFB1, TGFB2, TGFB3, TGFBR1, TGFBR2, TGFBR3, TGIF1, TP53
TP73, TRAF6, TRAP1, TRIM33, UBE2D1, UBE2D2, UBE2D3, UBE2I, UCHL5, VDR, VPS39, WWP1, WWTR1, XPO1, XPO4, YAP1, ZEB1, ZEB2, ZFYVE16, ZFYVE9